ADH5P4 (Homo sapiens): relations recorded in Comparative Toxicogenomics Database

ADH5P4 is affected by Resveratrol [PMID 23557933]; S-(1,2-dichlorovinyl)-L-cysteine [PMID 35811015]; lipopolysaccharide [PMID 35811015].